L-isoleucine biosynthesis in Neisseria meningitidis serogroup C / serotype 2a (strain ATCC 700532 / DSM 15464 / FAM18)

Class: Amino-acid biosynthesis

Sub-pathway: L-isoleucine from 2-oxobutanoate
Step 2 of 4: Ketol-acid reductoisomerase (NADP(+)), gene ilvC (NMC1494), UniProt A1KUZ8, EC 1.1.1.86
  (2R)-2,3-dihydroxy-3-methylbutanoate + NADP(+) = (2S)-2-acetolactate + NADPH + H(+) [RHEA:22068]
  (2R,3R)-2,3-dihydroxy-3-methylpentanoate + NADP(+) = (S)-2-ethyl-2-hydroxy-3-oxobutanoate + NADPH + H(+) [RHEA:13493]
  Cofactors: Mg(2+)
  Function: Involved in the biosynthesis of branched-chain amino acids (BCAA). Catalyzes an alkyl-migration followed by a ketol-acid reduction of (S)-2-acetolactate (S2AL) to yield (R)-2,3-dihydroxy-isovalerate. In the isomerase reaction, S2AL is rearranged via a Mg-dependent methyl migration to produce 3-hydroxy-3-methyl-2-ketobutyrate (HMKB). In the reductase reaction, this 2-ketoacid undergoes a metal-dependent reduction by NADPH to yield (R)-2,3-dihydroxy-isovalerate.
  Evidence for the pathway: by sequence model
Step 3 of 4: Dihydroxy-acid dehydratase, gene ilvD (NMC1090), UniProt A1KU04, EC 4.2.1.9
  (2R)-2,3-dihydroxy-3-methylbutanoate => 3-methyl-2-oxobutanoate + H2O [RHEA:24809]
  (2R,3R)-2,3-dihydroxy-3-methylpentanoate => (S)-3-methyl-2-oxopentanoate + H2O [RHEA:27694]
  Cofactors: [2Fe-2S] cluster, Mg(2+)
  Evidence for the pathway: by sequence model
